Olfr1275 (MGI:MGI:3031109)
Organism: Mus musculus
Type: Gene Ontology causal activity model

Annotated activities:
- Or4f52 acts causally upstream of or within G protein-coupled receptor signaling pathway [PMID 14611657]
- Or4f52 acts causally upstream of or within sensory perception of smell [PMID 14611657]
- Or4f52 has olfactory receptor activity [PMID 14611657]
Other statements:
- Or4f52 (located in membrane) [PMID 14611657]